Level of organisation: Cellular
Cell type: hepatocyte
Component: process autophagic cell death (GO:0048102), action occurrence
Upstream events: Damage, Lipid bilayer; Disturbance, Lysosomal function; Increase, Mitochondrial dysfunction
Downstream events: Induction, Microvesicular fat; Formation, Mallory body

Name: Occurrence, Ballooning degeneration (hepatocyte)
Key event 835, AOP-Wiki

Part of:
- Phospholipase A2 (LPLA2) inhibitors leading to hepatotoxicity (AOP 130, as key event)